Reaction: gallate carboxy-lyase
KEGG reaction R03247

[Equation]
Gallate <=> 1,2,3-Trihydroxybenzene + CO2

[Compounds]
- CO2 (C00011, CO2)
- 1,2,3-Trihydroxybenzene (C01108, C6H6O3)
- Gallate (C01424, C7H6O5)

[Substrate-product pairs]
- 1,2,3-Trihydroxybenzene / Gallate (RC00391)

[Pathways]
- Aminobenzoate degradation (map00627)
- Microbial metabolism in diverse environments (map01120)

[Enzymes]
- gallate decarboxylase (EC 4.1.1.59)

[Orthologs]
- gallate decarboxylase subunit C (lpdC, K22958)
- gallate decarboxylase subunit B (lpdB, K22959)
- gallate decarboxylase subunit D (lpdD, K22960)

[Cross-references]
- RHEA: 12752
